Regulon: AgaR regulon
Species: Shewanella sp MR-4
Database: RegPrecise 3
Biological process: N-acetylgalactosamine utilization
Effector: N-acetylgalactosamine-6-phosphate; Galactosamine-6-phosphate
Regulator family: DeoR
Regulator locus tag: Shewmr4_2536
Regulog: AgaR - Shewanellaceae
Regulator type: Transcription factor
Regulation mode: repressor
Size: 8 genes in 2 operons
Method: comparative genomics reconstruction; positions are relative to the first gene's start codon

Regulated operons:
Operon omp_aga
  Site: GAAACTTTTTGAAAG at -157 (score 6.1)
  omp_aga (Shewmr4_2537): TonB-dependent receptor possibly related to N-acetylgalactosamine uptake through the outer membrane
Operon agaR-agaO-agaZ-agaS-agaK-agaA-II-agaP
  Site: GAAAGTGTTTGAAAG at -71 (score 6)
  agaR (Shewmr4_2536): Transcriptional repressor of N-acetylgalactosamine utilization, DeoR family
  agaO (Shewmr4_2535): Secreted alpha-N-acetylgalactosaminidase (EC 3.2.1.49), GH109 family
  agaZ (Shewmr4_2534): Tagatose-6-phosphate kinase (EC 2.7.1.144)
  agaS (Shewmr4_2533): Galactosamine-6-phosphate isomerase (EC 5.3.1.-)
  agaK (Shewmr4_2532): N-acetylgalactosamine kinase, ROK-type (EC 2.7.1.157)
  agaA-II (Shewmr4_2531): N-acetylgalactosamine-6-phosphate deacetylase, alternative (EC 3.5.1.25)
  agaP (Shewmr4_2530): Predicted N-acetylgalactosamine permease, GGP family
